Reaction: crotyl alcohol + NADP(+) = (2E)-but-2-enal + H(+) + NADPH
Mass and charge balanced.
Compounds:
- crotyl alcohol (MNXM1106170; chebi:62891), C4H8O, charge 0, SMILES CC=CCO
- NADP(+) (MNXM5; chebi:58349), C21H25N7O17P3, charge -3, SMILES NC(=O)C1=CC=C[N+]([C@@H]2O[C@H](COP(=O)([O-])OP(=O)([O-])OC[C@H]3O[C@@H](N4C=NC5=C4N=CN=C5N)[C@H](OP(=O)([O-])[O-])[C@@H]3O)[C@@H](O)[C@H]2O)=C1
- (2E)-but-2-enal (MNXM1364431; chebi:41607), C4H6O, charge 0, SMILES C/C=C/C=O
- H(+) (MNXM1; mnx:PROTON), H, charge 1, SMILES [H+]
- NADPH (MNXM738702; chebi:57783), C21H26N7O17P3, charge -4, SMILES NC(=O)C1=CN([C@@H]2O[C@H](COP(=O)([O-])OP(=O)([O-])OC[C@H]3O[C@@H](N4C=NC5=C4N=CN=C5N)[C@H](OP(=O)([O-])[O-])[C@@H]3O)[C@@H](O)[C@H]2O)C=CC1

The same reaction in each source database:
- SABIO-RK: NADPH + Crotonaldehyde = NADP+ + 2-Buten-1-ol

Names: carbonyl reductase (NADPH); alcohol dehydrogenase (NADP(+))
EC numbers: 1.1.1; 1.1.1.184 (carbonyl reductase (NADPH)); 1.1.1.2 (alcohol dehydrogenase (NADP(+)))
Source identifiers: SABIO-RK 9912
MetaNetX MNXR191505
